Wbp2 (MGI:MGI:104709)
Organism: Mus musculus
Type: Gene Ontology causal activity model

Annotated activities:
- Wbp2 has protein binding [physical interaction: PMID 11042109]